Pathway figure: Oxidative stress signaling pathways that lead to transcription of the ctt1+ gene
Paper: Multistep Phosphorelay Proteins Transmit Oxidative Stress Signals to the Fission Yeast Stress-activated Protein Kinase. Aaron Ngocky Nguyen, et al. Mol Biol Cell. 2000 Apr;11(4):1169-1181. PMC14839, Figure 10
Possible Homo sapiens genes, matched automatically to the figure's text: MAPK13, MAPK1, MAPK10, RP9, MAPK14, ATF1, MAP3K1, MAPK3, MAP2K2, MAP2K1, MAPK8, MAPK9, MAPK12, MAPK11, IGF2R

Caption: Oxidative stress signaling pathways that lead to transcription of the ctt1+ gene. A multistep phosphorelay composed of an unknown sensor kinase, Mpr1, and the Mcs4 response regulator transmits oxidative stress signals to the Spc1 MAPK cascade. Oxidative stress induces partial activation of Spc1 even in the Δmcs4 Δmpr1 strain, suggesting that oxidative stress can be transmitted to the Spc1 cascade by additional pathways. Activated Spc1 induces transcription of ctt1+ and other stress-response genes through the Atf1 transcription factor. The Pap1 transcription factor can also mediate ctt1+ expression in response to oxidative stress independently of the Spc1 pathway.
